Text mining of the figure suggests these Mus musculus genes: Gapdh, pk, Ng

Caption: MGF accelerates glycolysis. Glucose metabolic pathways include glycogen synthesis, pentose phosphate shunt and glycolysis. Arrows in the glycolysis pathway indicate mangiferin directed metabolic flux from one product to the next. Arrows in other pathways mean change of one metabolic product to the other. Significantly altered metabolites are presented in bar graphs. Values are average ± SEM (n = 6). * p < 0.05. HK, Hexose kinase; PGI, Phosphoglucose isomerase; PFK, Phosphofructokinase; FBA, Fructose-1,6-bisphosphate aldolase; GAPDH, Glyceraldehyde 3-phosphate dehydrogenase; PGK, Phosphoglycerate kinase; PGM, Phosphoglycerate mutase; PK, Pyruvate kinase; PEP, phosphoenolpyruvae; LDH, lactate dehydrogenase; PDH, pyruvate dehydrogenase; UDPG, urindine diphosphate glucose.
Paper: Mangiferin Accelerates Glycolysis and Enhances Mitochondrial Bioenergetics. Zhongbo Liu, et al. Int J Mol Sci. 2018 Jan;19(1):201. PMC5796150, F1
Pathway figure: MGF accelerates glycolysis
